Source: MetaCyc pathway diagram

Processes:
1. L-carnitine + NAD+ <=> 3-dehydrocarnitine + H+ + NADH
   catalysed by: L-carnitine dehydrogenase; L-carnitine dehydrogenase (needs or is activated by NAD+) (inhibited by Ni2+, Cu2+, Li+, Ag+, Ca2+, p-chloromercuribenzoate, Hg2+, Mn2+, Co2+, Zn2+); L-carnitine dehydrogenase (needs or is activated by L-carnitine) (inhibited by Hg2+, Pb2+, CTAB, trimethylamine, D-carnitine, Cu2+, Zn2+)
2. H+ + 3-dehydrocarnitine => CO2 + trimethylaminoacetone
3. O2 + trimethylaminoacetone + 2 NAD+ + H2O => CO2 + 3 H+ + 2 NADH + glycine betaine

The pathway described above is: L-carnitine degradation III

Identifier: PWY-3602
